Autophagy signaling pathways induced by NPs
Necrotic, apoptotic and autophagic cell fates triggered by nanoparticles. Reza Mohammadinejad, et al. Autophagy. 2019;15(1):4-33. PMC6287681, Figure 4

Autophagy signaling pathways induced by NPs. During autophagy, specific intracellular cargo is sequestered by phagophores. Autophagy is initiated by the activation of ULK1 and subsequent induction of a nucleation complex, including the class III PtdIns3K. Maturation and elongation require conjugation of ATG12 to ATG5, and of Atg8-family proteins including LC3 to phosphatidylethanolamine. The completed phagophore forms an autophagosome; subsequent fusion with the lysosome, releases its contents into the lumen where the cargo is degraded and the resulting macromolecules are released back into the cytoplasm. Autophagy induction may lead to cell survival or cell death, depending on the cell content or type of stimuli. NPs can induce autophagic cell death through modulation of the MTOR pathway or may trigger autophagy blockage via lysosomal impairment.

Candidate Homo sapiens genes, from OCR of the figure and alias matching: MAP1LC3A, ATG12, PRKAG2, PRKAG3, BECN1, PRKAA2, PRKAB1, PRKAB2, PRKAG1, ATG10, TG, ATG14, ATG16L1, ATG5, ATG7, PRKAA1, ULK1, PIK3R4, PI3, PIK3C3
